sodium arsenite (part 16 of 66)
Homo sapiens, Comparative Toxicogenomics Database, MeSH C017947

- [sodium arsenite co-treated with Tretinoin] results in decreased expression of COX7A2 protein (PMID 39571964)
- [sodium arsenite results in increased abundance of Arsenic] which results in increased expression of COXFA4 mRNA (PMID 39836092)
- [sodium arsenite affects the acetylation of H3-4 protein] which affects the methylation of CPA2 promoter (PMID 18448484)
- [[sodium arsenite results in increased abundance of Arsenic] co-treated with [manganese chloride results in increased abundance of Manganese]] results in decreased expression of CPA4 mRNA (PMID 39836092)
- [sodium arsenite results in increased abundance of Arsenic] which results in decreased expression of CPA4 mRNA (PMID 39836092)
- [sodium arsenite results in increased abundance of Arsenic] which results in decreased expression of CPAP mRNA (PMID 39836092)
- [sodium arsenite results in increased abundance of Arsenic] which results in decreased expression of CPD mRNA (PMID 39836092)
- [sodium arsenite results in increased abundance of Arsenic] which results in increased expression of CPE mRNA (PMID 39836092)
- [sodium arsenite results in increased abundance of Arsenic] which results in increased expression of CPEB1 mRNA (PMID 39836092)
- [sodium arsenite results in increased abundance of Arsenic] which results in decreased expression of CPLANE1 mRNA (PMID 39836092)
- sodium arsenite results in decreased expression of and affects the splicing of CPM mRNA (PMID 25879800)
- sodium arsenite promotes the reaction [H3-3A protein binds to CPNE3 protein] (PMID 37734572)
- [[sodium arsenite results in increased abundance of Arsenic] co-treated with [manganese chloride results in increased abundance of Manganese]] results in increased expression of CPNE3 mRNA (PMID 39836092)
- [sodium arsenite results in increased abundance of Arsenic] which results in increased expression of CPNE3 mRNA (PMID 39836092)
- [sodium arsenite results in increased abundance of Arsenic] which results in increased expression of CPNE8 mRNA (PMID 39836092)
- [[sodium arsenite results in increased abundance of Arsenic] co-treated with [manganese chloride results in increased abundance of Manganese]] results in decreased expression of CPOX mRNA (PMID 39836092)
- [sodium arsenite co-treated with Tretinoin] results in decreased expression of CPSF3 protein (PMID 39571964)
- EPAS1 protein affects the reaction [sodium arsenite results in decreased expression of CPT1A protein] (PMID 30334557)
- [sodium arsenite results in increased abundance of Arsenic] which results in decreased expression of CPT1A mRNA (PMID 39836092)
- [sodium arsenite results in increased abundance of Arsenic] which results in decreased expression of CPT1B mRNA (PMID 39836092)
- [[sodium arsenite results in increased abundance of Arsenic] co-treated with [manganese chloride results in increased abundance of Manganese]] results in decreased expression of CPT2 mRNA (PMID 39836092)
- [[sodium arsenite results in increased abundance of Arsenic] co-treated with [manganese chloride results in increased abundance of Manganese]] results in increased expression of CPTP mRNA (PMID 39836092)
- [sodium arsenite results in increased abundance of Arsenic] which results in increased expression of CPTP mRNA (PMID 39836092)
- [sodium arsenite results in increased abundance of Arsenic] which results in decreased expression of CPVL mRNA (PMID 39836092)
- [sodium arsenite results in increased abundance of Arsenic] which results in decreased expression of CPXM1 mRNA (PMID 39836092)
- [sodium arsenite co-treated with Tretinoin] results in decreased expression of CRABP1 protein (PMID 39571964)
- [sodium arsenite co-treated with Tretinoin] results in decreased expression of CRABP2 protein (PMID 39571964)
- [[sodium arsenite results in increased abundance of Arsenic] co-treated with [manganese chloride results in increased abundance of Manganese]] results in increased expression of CRAMP1 mRNA (PMID 39836092)
- [sodium arsenite results in increased abundance of Arsenic] which results in decreased expression of CRAT mRNA (PMID 39836092)
- [sodium arsenite results in increased abundance of Arsenic] which results in increased expression of CRBN mRNA (PMID 39836092)
- CREB1 protein mutant form results in decreased susceptibility to sodium arsenite (PMID 27884605)
- SB 203580 inhibits the reaction [sodium arsenite results in increased phosphorylation of CREB1 protein] (PMID 12660819)
- [sodium arsenite co-treated with Vitamin K 3] results in increased phosphorylation of CREB1 protein (PMID 19082730)
- sodium arsenite results in increased phosphorylation of and results in increased activity of CREB1 protein (PMID 27884605)
- [sodium arsenite results in increased stability of and affects the localization of HIPK1 protein] which results in increased phosphorylation of CREB1 protein (PMID 27884605)
- [sodium arsenite results in increased stability of and affects the localization of HIPK2 protein] which results in increased phosphorylation of CREB1 protein (PMID 27884605)
- [sodium arsenite results in increased abundance of Arsenic] which results in increased expression of CREB3 mRNA (PMID 39836092)
- [[sodium arsenite results in increased abundance of Arsenic] co-treated with [manganese chloride results in increased abundance of Manganese]] results in increased expression of CREB5 mRNA (PMID 39836092)
- [sodium arsenite results in increased abundance of Arsenic] which results in increased expression of CREB5 mRNA (PMID 39836092)
- [[sodium arsenite results in increased abundance of Arsenic] co-treated with [manganese chloride results in increased abundance of Manganese]] results in increased expression of CREG1 mRNA (PMID 39836092)
- [sodium arsenite results in increased abundance of Arsenic] which results in increased expression of CREG1 mRNA (PMID 39836092)
- [[sodium arsenite results in increased abundance of Arsenic] co-treated with [manganese chloride results in increased abundance of Manganese]] results in increased expression of CREM mRNA (PMID 39836092)
- [sodium arsenite results in increased abundance of Arsenic] which results in increased expression of CREM mRNA (PMID 39836092)
- sodium arsenite results in increased expression of and results in increased activity of CREM protein alternative form (PMID 14523996)
- [[sodium arsenite results in increased abundance of Arsenic] co-treated with [manganese chloride results in increased abundance of Manganese]] results in increased expression of CRIPT mRNA (PMID 39836092)
- [sodium arsenite results in increased abundance of Arsenic] which results in increased expression of CRIPT mRNA (PMID 39836092)
- monoisoamyl-2,3-dimercaptosuccinate inhibits the reaction [sodium arsenite results in decreased expression of CRIPTO mRNA] (PMID 19615344)
- [[sodium arsenite results in increased abundance of Arsenic] co-treated with [manganese chloride results in increased abundance of Manganese]] results in decreased expression of CRISPLD1 mRNA (PMID 39836092)
- [sodium arsenite results in increased abundance of Arsenic] which results in decreased expression of CRISPLD1 mRNA (PMID 39836092)
- [[sodium arsenite results in increased abundance of Arsenic] co-treated with [manganese chloride results in increased abundance of Manganese]] results in decreased expression of CRISPLD2 mRNA (PMID 39836092)
- [sodium arsenite results in increased abundance of Arsenic] which results in decreased expression of CRISPLD2 mRNA (PMID 39836092)
- [[sodium arsenite results in increased abundance of Arsenic] co-treated with [manganese chloride results in increased abundance of Manganese]] results in decreased expression of CRLF1 mRNA (PMID 39836092)
- [sodium arsenite results in increased abundance of Arsenic] which results in decreased expression of CRLF1 mRNA (PMID 39836092)
- [[sodium arsenite results in increased abundance of Arsenic] co-treated with [manganese chloride results in increased abundance of Manganese]] results in increased expression of CROCC mRNA (PMID 39836092)
- [[sodium arsenite results in increased abundance of Arsenic] co-treated with [manganese chloride results in increased abundance of Manganese]] results in increased expression of CROT mRNA (PMID 39836092)
- [sodium arsenite results in increased abundance of Arsenic] which results in increased expression of CROT mRNA (PMID 39836092)
- sodium arsenite results in increased expression of and results in increased secretion of CRP protein (PMID 22521605)
- [sodium arsenite results in increased abundance of Arsenic] which results in increased expression of CRTC1 mRNA (PMID 39836092)
- [sodium arsenite results in increased abundance of Arsenic] which results in increased expression of CRTC2 mRNA (PMID 39836092)
- [sodium arsenite results in increased abundance of Arsenic] which results in decreased expression of CRY1 mRNA (PMID 39836092)
- [[sodium arsenite results in increased abundance of Arsenic] co-treated with [manganese chloride results in increased abundance of Manganese]] results in increased expression of CRYGN mRNA (PMID 39836092)
- [[sodium arsenite results in increased abundance of Arsenic] co-treated with [manganese chloride results in increased abundance of Manganese]] results in decreased expression of CSAD mRNA (PMID 39836092)
- [sodium arsenite results in increased abundance of Arsenic] which results in decreased expression of CSAD mRNA (PMID 39836092)
- sodium arsenite inhibits the reaction [H3-3A protein binds to CSE1L protein] (PMID 37734572)
- [[sodium arsenite results in increased abundance of Arsenic] co-treated with [manganese chloride results in increased abundance of Manganese]] results in increased expression of CSF1 mRNA (PMID 39836092)
- [sodium arsenite results in increased abundance of Arsenic] which results in increased expression of CSF1 mRNA (PMID 39836092)
- [[sodium arsenite results in increased abundance of Arsenic] co-treated with [manganese chloride results in increased abundance of Manganese]] results in increased expression of CSNK1E mRNA (PMID 39836092)
- [sodium arsenite results in increased abundance of Arsenic] which results in increased expression of CSNK1E mRNA (PMID 39836092)
- [[sodium arsenite results in increased abundance of Arsenic] co-treated with [manganese chloride results in increased abundance of Manganese]] results in increased expression of CSNK1G3 mRNA (PMID 39836092)
- [sodium arsenite results in increased abundance of Arsenic] which results in increased expression of CSNK1G3 mRNA (PMID 39836092)
- [sodium arsenite results in increased abundance of Arsenic] which results in decreased expression of CSPG4 mRNA (PMID 39836092)
- [[sodium arsenite results in increased abundance of Arsenic] co-treated with [manganese chloride results in increased abundance of Manganese]] results in increased expression of CSRNP2 mRNA (PMID 39836092)
- [sodium arsenite results in increased abundance of Arsenic] which results in increased expression of CSRNP2 mRNA (PMID 39836092)
- [[sodium arsenite results in increased abundance of Arsenic] co-treated with [manganese chloride results in increased abundance of Manganese]] results in decreased expression of CSRP2 mRNA (PMID 39836092)
- [sodium arsenite results in increased abundance of Arsenic] which results in decreased expression of CSRP2 mRNA (PMID 39836092)
- [[sodium arsenite results in increased abundance of Arsenic] co-treated with [manganese chloride results in increased abundance of Manganese]] results in increased expression of CSTF2 mRNA (PMID 39836092)
- [[sodium arsenite results in increased abundance of Arsenic] co-treated with [manganese chloride results in increased abundance of Manganese]] results in decreased expression of CSTPP1 mRNA (PMID 39836092)
- [sodium arsenite results in increased abundance of Arsenic] which results in decreased expression of CSTPP1 mRNA (PMID 39836092)
- [sodium arsenite results in increased abundance of Arsenic] which results in decreased expression of CTBP1-DT mRNA (PMID 39836092)
- sodium arsenite affects the reaction [CTCF protein binds to TET1 promoter] (PMID 29175454)
- sodium arsenite affects the reaction [CTCF protein binds to TET2 promoter] (PMID 29175454)
- [sodium arsenite co-treated with Tretinoin] results in decreased expression of CTCF protein (PMID 39571964)
- [[sodium arsenite results in increased abundance of Arsenic] co-treated with [manganese chloride results in increased abundance of Manganese]] results in decreased expression of CTDNEP1 mRNA (PMID 39836092)
- [sodium arsenite results in increased abundance of Arsenic] which results in decreased expression of CTDNEP1 mRNA (PMID 39836092)
- [[sodium arsenite results in increased abundance of Arsenic] co-treated with [manganese chloride results in increased abundance of Manganese]] results in decreased expression of CTDSP1 mRNA (PMID 39836092)
- [sodium arsenite results in increased abundance of Arsenic] which results in decreased expression of CTDSP1 mRNA (PMID 39836092)
- [[sodium arsenite results in increased abundance of Arsenic] co-treated with [manganese chloride results in increased abundance of Manganese]] results in decreased expression of CTDSP2 mRNA (PMID 39836092)
- [sodium arsenite results in increased abundance of Arsenic] which results in decreased expression of CTDSP2 mRNA (PMID 39836092)
- [[sodium arsenite results in increased abundance of Arsenic] co-treated with [manganese chloride results in increased abundance of Manganese]] results in decreased expression of CTDSPL mRNA (PMID 39836092)
- [sodium arsenite results in increased abundance of Arsenic] which results in decreased expression of CTDSPL mRNA (PMID 39836092)
- 2-(4-morpholinyl)-8-phenyl-4H-1-benzopyran-4-one inhibits the reaction [sodium arsenite affects the localization of CTNNB1 protein] (PMID 22859221)
- 2-(4-morpholinyl)-8-phenyl-4H-1-benzopyran-4-one inhibits the reaction [[sodium arsenite results in increased abundance of Arsenic] which results in decreased phosphorylation of and results in decreased ubiquitination of CTNNB1 protein] (PMID 39818140)
- 2-(4-morpholinyl)-8-phenyl-4H-1-benzopyran-4-one inhibits the reaction [[sodium arsenite results in increased abundance of Arsenic] which results in increased expression of and affects the localization of CTNNB1 protein] (PMID 39818140)
- 2-(4-morpholinyl)-8-phenyl-4H-1-benzopyran-4-one promotes the reaction [sodium arsenite results in decreased expression of CTNNB1 protein] (PMID 23219847)
- Acetylcysteine inhibits the reaction [sodium arsenite results in increased expression of CTNNB1 protein] (PMID 24961358)
- CTNNB1 promotes the reaction [sodium arsenite results in increased expression of POU5F1 protein] (PMID 37393816)
- CTNNB1 promotes the reaction [sodium arsenite results in increased expression of SOX2 protein] (PMID 37393816)
- epigallocatechin gallate inhibits the reaction [sodium arsenite results in increased expression of CTNNB1 protein] (PMID 38146662)
- SLC1A5 protein promotes the reaction [sodium arsenite results in increased expression of CTNNB1 protein] (PMID 37393816)
- [sodium arsenite results in increased abundance of Arsenic] promotes the reaction [CTNNB1 protein binds to TCF4 protein] (PMID 39818140)
- [sodium arsenite results in increased abundance of Arsenic] which results in decreased phosphorylation of and results in decreased ubiquitination of CTNNB1 protein (PMID 39818140)
- [sodium arsenite results in increased abundance of Arsenic] which results in increased expression of and affects the localization of CTNNB1 protein (PMID 39818140)
- tetramethylpyrazine inhibits the reaction [sodium arsenite results in increased expression of CTNNB1 protein] (PMID 24961358)
- [[sodium arsenite results in increased abundance of Arsenic] co-treated with [manganese chloride results in increased abundance of Manganese]] results in increased expression of CTNNBL1 mRNA (PMID 39836092)
- [sodium arsenite co-treated with Tretinoin] results in decreased expression of CTNND1 protein (PMID 39571964)
- [sodium arsenite results in increased abundance of Arsenic] which results in decreased expression of CTNND1 mRNA (PMID 39836092)
- [sodium arsenite results in increased abundance of Arsenic] which results in decreased expression of CTPS1 mRNA (PMID 39836092)
- [sodium arsenite results in increased abundance of Arsenic] which results in increased expression of CTSC mRNA (PMID 39836092)
- [[sodium arsenite results in increased abundance of Arsenic] co-treated with [manganese chloride results in increased abundance of Manganese]] results in increased expression of CTSD mRNA (PMID 39836092)
- [sodium arsenite results in increased abundance of Arsenic] which results in increased expression of CTSD mRNA (PMID 39836092)
- [[sodium arsenite results in increased abundance of Arsenic] co-treated with [manganese chloride results in increased abundance of Manganese]] results in increased expression of CTSL mRNA (PMID 39836092)
- [sodium arsenite results in increased abundance of Arsenic] which results in increased expression of CTSL mRNA (PMID 39836092)
- [[sodium arsenite results in increased abundance of Arsenic] co-treated with [manganese chloride results in increased abundance of Manganese]] results in decreased expression of CTXN1 mRNA (PMID 39836092)
- [sodium arsenite results in increased abundance of Arsenic] which results in decreased expression of CTXN1 mRNA (PMID 39836092)
- sodium arsenite promotes the reaction [KEAP1 protein binds to CUL3 protein] (PMID 18417180)
- [sodium arsenite results in increased abundance of Arsenic] which results in decreased expression of CUL4A mRNA (PMID 39836092)
- [[sodium arsenite results in increased abundance of Arsenic] co-treated with [manganese chloride results in increased abundance of Manganese]] results in decreased expression of CUL4B mRNA (PMID 39836092)
- [[sodium arsenite results in increased abundance of Arsenic] co-treated with [manganese chloride results in increased abundance of Manganese]] results in decreased expression of CUX1 mRNA (PMID 39836092)
- [sodium arsenite results in increased abundance of Arsenic] which results in decreased expression of CUX1 mRNA (PMID 39836092)
- [[sodium arsenite results in increased abundance of Arsenic] co-treated with [manganese chloride results in increased abundance of Manganese]] results in increased expression of CWC15 mRNA (PMID 39836092)
- [sodium arsenite results in increased abundance of Arsenic] which results in increased expression of CWC22 mRNA (PMID 39836092)
- [sodium arsenite results in increased abundance of Arsenic] which results in increased expression of CWC27 mRNA (PMID 39836092)
- 3-(4-methylphenylsulfonyl)-2-propenenitrile inhibits the reaction [sodium arsenite results in increased expression of CXCL1 mRNA] (PMID 24570342)
- LCN2 mutant form inhibits the reaction [sodium arsenite results in increased expression of CXCL1 mRNA] (PMID 24570342)
- [[sodium arsenite results in increased abundance of Arsenic] co-treated with [manganese chloride results in increased abundance of Manganese]] results in decreased expression of CXCL12 mRNA (PMID 39836092)
- [sodium arsenite results in increased abundance of Arsenic] which results in decreased expression of CXCL12 mRNA (PMID 39836092)
- [[sodium arsenite results in increased abundance of Arsenic] co-treated with [manganese chloride results in increased abundance of Manganese]] results in increased expression of CXCL16 mRNA (PMID 39836092)
- [sodium arsenite results in increased abundance of Arsenic] which results in increased expression of CXCL16 mRNA (PMID 39836092)
- 3-(4-methylphenylsulfonyl)-2-propenenitrile inhibits the reaction [sodium arsenite results in increased expression of CXCL2 mRNA] (PMID 24570342)
- LCN2 mutant form inhibits the reaction [sodium arsenite results in increased expression of CXCL2 mRNA] (PMID 24570342)
- 3-(4-methylphenylsulfonyl)-2-propenenitrile inhibits the reaction [sodium arsenite results in increased expression of CXCL3 mRNA] (PMID 24570342)
- LCN2 mutant form inhibits the reaction [sodium arsenite results in increased expression of CXCL3 mRNA] (PMID 24570342)
- Pertussis Toxin inhibits the reaction [sodium arsenite results in increased expression of CXCL3 mRNA] (PMID 19349368)
- 2,2',4,4'-tetrabromodiphenyl ether promotes the reaction [[sodium arsenite results in increased abundance of Arsenic] which results in increased expression of CXCL6 mRNA] (PMID 39922519)
- [sodium arsenite results in increased abundance of Arsenic] promotes the reaction [2,2',4,4'-tetrabromodiphenyl ether results in increased expression of CXCL6 mRNA] (PMID 39922519)
- [sodium arsenite results in increased abundance of Arsenic] which results in increased expression of CXCL6 mRNA (PMID 36989998, 39922519)
- 2,2',4,4'-tetrabromodiphenyl ether promotes the reaction [[sodium arsenite results in increased abundance of Arsenic] which results in increased expression of CXCL8 mRNA] (PMID 39922519)
- 2-(2-amino-3-methoxyphenyl)-4H-1-benzopyran-4-one inhibits the reaction [sodium arsenite results in increased secretion of CXCL8 protein] (PMID 27427241)
- 2,2'-Dipyridyl inhibits the reaction [sodium arsenite results in increased expression of CXCL8 mRNA] (PMID 24570342)
- 2-(4-morpholinyl)-8-phenyl-4H-1-benzopyran-4-one inhibits the reaction [CXCL8 protein promotes the reaction [[sodium arsenite results in increased abundance of Arsenic] which results in increased expression of SNAI1 protein]] (PMID 33396024)
- 2-(4-morpholinyl)-8-phenyl-4H-1-benzopyran-4-one inhibits the reaction [CXCL8 protein promotes the reaction [[sodium arsenite results in increased abundance of Arsenic] which results in increased expression of SNAI2 protein]] (PMID 33396024)
- 2-(4-morpholinyl)-8-phenyl-4H-1-benzopyran-4-one inhibits the reaction [CXCL8 protein promotes the reaction [[sodium arsenite results in increased abundance of Arsenic] which results in increased expression of TWIST1 protein]] (PMID 33396024)
- 2-(4-morpholinyl)-8-phenyl-4H-1-benzopyran-4-one inhibits the reaction [CXCL8 protein promotes the reaction [[sodium arsenite results in increased abundance of Arsenic] which results in increased expression of VIM protein]] (PMID 33396024)
- 3-(4-methylphenylsulfonyl)-2-propenenitrile inhibits the reaction [sodium arsenite results in increased expression of CXCL8 mRNA] (PMID 24570342)
- 4-(4-fluorophenyl)-2-(4-hydroxyphenyl)-5-(4-pyridyl)imidazole inhibits the reaction [sodium arsenite results in increased secretion of CXCL8 protein] (PMID 27427241)
- Acetylcysteine inhibits the reaction [sodium arsenite results in increased expression of CXCL8 mRNA] (PMID 24570342)
- Acetylcysteine inhibits the reaction [sodium arsenite results in increased secretion of CXCL8 protein] (PMID 27427241)
- bisindolylmaleimide I inhibits the reaction [sodium arsenite results in increased expression of CXCL8 mRNA] (PMID 18182400)
- CXCL8 protein affects the reaction [[sodium arsenite results in increased abundance of Arsenic] which affects the expression of PCNA protein] (PMID 33396024)
- CXCL8 protein affects the reaction [[sodium arsenite results in increased abundance of Arsenic] which affects the phosphorylation of ERBB2 protein] (PMID 33396024)
- CXCL8 protein promotes the reaction [[sodium arsenite results in increased abundance of Arsenic] which results in increased expression of ERBB2 protein] (PMID 33396024)
- CXCL8 protein promotes the reaction [[sodium arsenite results in increased abundance of Arsenic] which results in increased expression of SNAI1 mRNA] (PMID 33396024)
- CXCL8 protein promotes the reaction [[sodium arsenite results in increased abundance of Arsenic] which results in increased expression of SNAI1 protein] (PMID 33396024)
- CXCL8 protein promotes the reaction [[sodium arsenite results in increased abundance of Arsenic] which results in increased expression of SNAI2 mRNA] (PMID 33396024)
- CXCL8 protein promotes the reaction [[sodium arsenite results in increased abundance of Arsenic] which results in increased expression of SNAI2 protein] (PMID 33396024)
- CXCL8 protein promotes the reaction [[sodium arsenite results in increased abundance of Arsenic] which results in increased expression of TWIST1 mRNA] (PMID 33396024)
- CXCL8 protein promotes the reaction [[sodium arsenite results in increased abundance of Arsenic] which results in increased expression of TWIST1 protein] (PMID 33396024)
- CXCL8 protein promotes the reaction [[sodium arsenite results in increased abundance of Arsenic] which results in increased expression of VIM mRNA] (PMID 33396024)
- CXCL8 protein promotes the reaction [[sodium arsenite results in increased abundance of Arsenic] which results in increased expression of VIM protein] (PMID 33396024)
- CXCL8 protein promotes the reaction [[sodium arsenite results in increased abundance of Arsenic] which results in increased phosphorylation of MAPK1 protein] (PMID 33396024)
- CXCL8 protein promotes the reaction [[sodium arsenite results in increased abundance of Arsenic] which results in increased phosphorylation of MAPK3 protein] (PMID 33396024)
- CXCL8 protein promotes the reaction [[sodium arsenite results in increased abundance of Arsenic] which results in increased phosphorylation of STAT3 protein] (PMID 33396024)
- DUOX1 protein affects the reaction [sodium arsenite results in increased secretion of CXCL8 protein] (PMID 27427241)
- Enalapril inhibits the reaction [sodium arsenite results in increased secretion of CXCL8 protein] (PMID 28973481)
- ERBB2 protein promotes the reaction [[sodium arsenite results in increased abundance of Arsenic] which results in increased expression of CXCL8 mRNA] (PMID 33396024)
- ERBB2 protein promotes the reaction [[sodium arsenite results in increased abundance of Arsenic] which results in increased secretion of CXCL8 protein] (PMID 33396024)
- ERN1 affects the reaction [sodium arsenite results in increased secretion of CXCL8 protein] (PMID 28973481)
- Ethanol inhibits the reaction [sodium arsenite results in increased expression of CXCL8 mRNA] (PMID 18182400)
- HIF1A affects the reaction [sodium arsenite results in increased secretion of CXCL8 protein] (PMID 28973481)
- Lapatinib affects the reaction [CXCL8 protein affects the reaction [[sodium arsenite results in increased abundance of Arsenic] which affects the expression of PCNA protein]] (PMID 33396024)
- Lapatinib inhibits the reaction [CXCL8 protein promotes the reaction [[sodium arsenite results in increased abundance of Arsenic] which results in increased expression of SNAI1 mRNA]] (PMID 33396024)
- Lapatinib inhibits the reaction [CXCL8 protein promotes the reaction [[sodium arsenite results in increased abundance of Arsenic] which results in increased expression of SNAI1 protein]] (PMID 33396024)
- Lapatinib inhibits the reaction [CXCL8 protein promotes the reaction [[sodium arsenite results in increased abundance of Arsenic] which results in increased expression of SNAI2 mRNA]] (PMID 33396024)
- Lapatinib inhibits the reaction [CXCL8 protein promotes the reaction [[sodium arsenite results in increased abundance of Arsenic] which results in increased expression of SNAI2 protein]] (PMID 33396024)
- Lapatinib inhibits the reaction [CXCL8 protein promotes the reaction [[sodium arsenite results in increased abundance of Arsenic] which results in increased expression of TWIST1 mRNA]] (PMID 33396024)
- Lapatinib inhibits the reaction [CXCL8 protein promotes the reaction [[sodium arsenite results in increased abundance of Arsenic] which results in increased expression of TWIST1 protein]] (PMID 33396024)
- Lapatinib inhibits the reaction [CXCL8 protein promotes the reaction [[sodium arsenite results in increased abundance of Arsenic] which results in increased expression of VIM mRNA]] (PMID 33396024)
- Lapatinib inhibits the reaction [CXCL8 protein promotes the reaction [[sodium arsenite results in increased abundance of Arsenic] which results in increased expression of VIM protein]] (PMID 33396024)
- Lapatinib inhibits the reaction [CXCL8 protein promotes the reaction [[sodium arsenite results in increased abundance of Arsenic] which results in increased phosphorylation of MAPK1 protein]] (PMID 33396024)
- Lapatinib inhibits the reaction [CXCL8 protein promotes the reaction [[sodium arsenite results in increased abundance of Arsenic] which results in increased phosphorylation of MAPK3 protein]] (PMID 33396024)
- Lapatinib inhibits the reaction [CXCL8 protein promotes the reaction [[sodium arsenite results in increased abundance of Arsenic] which results in increased phosphorylation of STAT3 protein]] (PMID 33396024)
- Lapatinib inhibits the reaction [[sodium arsenite results in increased abundance of Arsenic] which results in increased expression of CXCL8 mRNA] (PMID 33396024)
- Lapatinib inhibits the reaction [[sodium arsenite results in increased abundance of Arsenic] which results in increased secretion of CXCL8 protein] (PMID 33396024)
- LCN2 mutant form inhibits the reaction [sodium arsenite results in increased expression of CXCL8 mRNA] (PMID 24570342)
- Lithium Chloride inhibits the reaction [ERBB2 protein promotes the reaction [[sodium arsenite results in increased abundance of Arsenic] which results in increased expression of CXCL8 mRNA]] (PMID 33396024)
- Lithium Chloride inhibits the reaction [ERBB2 protein promotes the reaction [[sodium arsenite results in increased abundance of Arsenic] which results in increased secretion of CXCL8 protein]] (PMID 33396024)
- Lithium Chloride inhibits the reaction [[sodium arsenite results in increased abundance of Arsenic] which results in increased expression of CXCL8 mRNA] (PMID 33396024)
- Lithium Chloride inhibits the reaction [[sodium arsenite results in increased abundance of Arsenic] which results in increased secretion of CXCL8 protein] (PMID 33396024)
- LY 290042 inhibits the reaction [CXCL8 protein promotes the reaction [[sodium arsenite results in increased abundance of Arsenic] which results in increased expression of SNAI1 mRNA]] (PMID 33396024)
